Hepatoma-derived growth factor (gene HDGF, UniProt Q9XSK7, BMDBP01411)

Organism: Bos taurus
Type: enzyme
General function: Involved in DNA binding
Specific function: Heparin-binding protein, with mitogenic activity for fibroblasts. Acts as a transcriptional repressor (By similarity).

Associated metabolites:
Heparin